One subsystem of rhto, a genome-scale metabolic model of Rhodotorula toruloides: 2 reactions.

1. linoleate transport, cytoplasm-mitochondrion
   linoleate [cytoplasm] <=> linoleate [mitochondrion]

2. linolenate transport, cytoplasm-mitochondrion
   linolenate [cytoplasm] <=> linolenate [mitochondrion]

Subsystem: Transport between c and m